Organism: Homo sapiens
EC: 2.1.1.77
Location: Cytoplasm
General function: Involved in protein-L-isoaspartate (D-aspartate) O-methyltransferase activity
Specific function: Catalyzes the methyl esterification of L-isoaspartyl and D-aspartyl residues in peptides and proteins that result from spontaneous decomposition of normal L-aspartyl and L-asparaginyl residues. It plays a role in the repair and/or degradation of damaged proteins. Acts on microtubule-associated protein 2, calreticulin, clathrin light chains a and b, Ubiquitin carboxyl-terminal hydrolase isozyme L1, phosphatidylethanolamine-binding protein 1, stathmin, beta-synuclein and alpha-synuclein (By similarity).
Domains: PCMT (PF01135)

## Reactions
S-Adenosylmethionine + protein L-isoaspartate = S-Adenosylhomocysteine + protein L-isoaspartate alpha-methyl ester (experimental data)

## Associated metabolites
S-Adenosylmethionine; S-Adenosylhomocysteine

## Gene Ontology
Biological process: S-adenosylhomocysteine metabolic process; protein repair; S-adenosylmethionine metabolic process
Cellular component: endoplasmic reticulum
Function: protein-l-isoaspartate (d-aspartate) o-methyltransferase activity; s-adenosylmethionine-dependent methyltransferase activity; catalytic activity; transferase activity; transferase activity, transferring one-carbon groups; methyltransferase activity
Molecular function: protein-L-isoaspartate (D-aspartate) O-methyltransferase activity
Process: macromolecule metabolic process; macromolecule modification; protein modification process; metabolic process

## References
PMID 14574404, PMID 14702039, PMID 15489334, PMID 2684970, PMID 1339271, PMID 7592526, PMID 8914929, PMID 3167043, PMID 8074695, PMID 1998518, PMID 10496068, PMID 11792715, PMID 11847284

Protein: Protein-L-isoaspartate(D-aspartate) O-methyltransferase (gene PCMT1, UniProt P22061, HMDBP00412, locus 6q24-q25); also called L-isoaspartyl protein carboxyl methyltransferase, PIMT, Protein L-isoaspartyl/D-aspartyl methyltransferase, Protein-beta-aspartate methyltransferase